Category: Focal adhesion
Organism: Homo sapiens
Source: CPAD, pathway category

Members (19):
- AKR1B10, GDF15, HSP90AA1, IER2, ITGBL1, LOXL2, LOXL4, LUM, MELK, PFN1, PTP4A3, PTRH2, RAB5A, SASH1, SCARA5, SDC1, SPON1, SRPX2, USP22